Pathway: sterol biosynthesis
Organism: Aspergillus flavus (strain ATCC 200026 / FGSC A1120 / IAM 13836 / NRRL 3357 / JCM 12722 / SRRC 167)

Class: Steroid biosynthesis

Member: Sterol 14-alpha demethylase, gene cyp51A, UniProt B8N2C8, EC 1.14.14.154
  a 14alpha-methyl steroid + 3 reduced [NADPH--hemoprotein reductase] + 3 O2 => a Delta(14) steroid + formate + 3 oxidized [NADPH--hemoprotein reductase] + 4 H2O + 4 H(+) [RHEA:54028]
  a 14alpha-methyl steroid + reduced [NADPH--hemoprotein reductase] + O2 => a 14alpha-hydroxymethyl steroid + oxidized [NADPH--hemoprotein reductase] + H2O + H(+) [RHEA:68060]
  a 14alpha-hydroxymethyl steroid + reduced [NADPH--hemoprotein reductase] + O2 => a 14alpha-formyl steroid + oxidized [NADPH--hemoprotein reductase] + 2 H2O + H(+) [RHEA:68064]
  a 14alpha-formyl steroid + reduced [NADPH--hemoprotein reductase] + O2 => a Delta(14) steroid + formate + oxidized [NADPH--hemoprotein reductase] + H2O + 2 H(+) [RHEA:68068]
  lanosterol + 3 reduced [NADPH--hemoprotein reductase] + 3 O2 => 4,4-dimethyl-5alpha-cholesta-8,14,24-trien-3beta-ol + formate + 3 oxidized [NADPH--hemoprotein reductase] + 4 H2O + 4 H(+) [RHEA:25286]
  lanosterol + reduced [NADPH--hemoprotein reductase] + O2 => 32-hydroxylanosterol + oxidized [NADPH--hemoprotein reductase] + H2O + H(+) [RHEA:75103]
  32-hydroxylanosterol + reduced [NADPH--hemoprotein reductase] + O2 => 32-oxolanosterol + oxidized [NADPH--hemoprotein reductase] + 2 H2O + H(+) [RHEA:75107]
  32-oxolanosterol + reduced [NADPH--hemoprotein reductase] + O2 => 4,4-dimethyl-5alpha-cholesta-8,14,24-trien-3beta-ol + formate + oxidized [NADPH--hemoprotein reductase] + H2O + 2 H(+) [RHEA:75111]
  eburicol + 3 reduced [NADPH--hemoprotein reductase] + 3 O2 => 14-demethyleburicol + formate + 3 oxidized [NADPH--hemoprotein reductase] + 4 H2O + 4 H(+) [RHEA:75439]
  eburicol + reduced [NADPH--hemoprotein reductase] + O2 => 32-hydroxyeburicol + oxidized [NADPH--hemoprotein reductase] + H2O + H(+) [RHEA:75427]
  32-hydroxyeburicol + reduced [NADPH--hemoprotein reductase] + O2 => 32-oxoeburicol + oxidized [NADPH--hemoprotein reductase] + 2 H2O + H(+) [RHEA:75431]
  32-oxoeburicol + reduced [NADPH--hemoprotein reductase] + O2 => 14-demethyleburicol + formate + oxidized [NADPH--hemoprotein reductase] + H2O + 2 H(+) [RHEA:75435]
  Cofactors: heme
  Location: Endoplasmic reticulum membrane; Single-pass membrane protein
  Function: Sterol 14alpha-demethylase, encoded by cyp51A, cyp51B and cyp51C, that plays a critical role in the third module of ergosterol biosynthesis pathway, being ergosterol the major sterol component in fungal membranes that participates in a variety of functions (By similarity). The third module or late pathway involves the ergosterol synthesis itself through consecutive reactions that mainly occur in the endoplasmic reticulum (ER) membrane (By similarity). In filamentous fungi, during the initial step of this module, lanosterol (lanosta-8,24-dien-3beta-ol) can be metabolized to eburicol (By similarity). Sterol 14alpha-demethylase catalyzes the three-step oxidative removal of the 14alpha-methyl group (C-32) of both these sterols in the form of formate, and converts eburicol and lanosterol to 14-demethyleburicol (4,4,24-trimethylergosta-8,14,24(28)-trienol) and 4,4-dimethyl-5alpha-cholesta-8,14,24-trien-3beta-ol, respectively, which are further metabolized by other enzymes in the pathway to ergosterol (By similarity). Can also use substrates not intrinsic to fungi, such as 24,25-dihydrolanosterol (DHL), producing 4,4'-dimethyl-8,14-cholestadien-3-beta-ol, but at lower rates than the endogenous substrates (By similarity).
  Function: As a target of azole drugs, plays a crucial role in azole susceptibility (PubMed:18775650, PubMed:29311090).
  Evidence for the pathway: by similarity
Member: Sterol 14-alpha demethylase, gene cyp51B, UniProt B8NFL5, EC 1.14.14.154
  a 14alpha-methyl steroid + 3 reduced [NADPH--hemoprotein reductase] + 3 O2 => a Delta(14) steroid + formate + 3 oxidized [NADPH--hemoprotein reductase] + 4 H2O + 4 H(+) [RHEA:54028]
  a 14alpha-methyl steroid + reduced [NADPH--hemoprotein reductase] + O2 => a 14alpha-hydroxymethyl steroid + oxidized [NADPH--hemoprotein reductase] + H2O + H(+) [RHEA:68060]
  a 14alpha-hydroxymethyl steroid + reduced [NADPH--hemoprotein reductase] + O2 => a 14alpha-formyl steroid + oxidized [NADPH--hemoprotein reductase] + 2 H2O + H(+) [RHEA:68064]
  a 14alpha-formyl steroid + reduced [NADPH--hemoprotein reductase] + O2 => a Delta(14) steroid + formate + oxidized [NADPH--hemoprotein reductase] + H2O + 2 H(+) [RHEA:68068]
  lanosterol + 3 reduced [NADPH--hemoprotein reductase] + 3 O2 => 4,4-dimethyl-5alpha-cholesta-8,14,24-trien-3beta-ol + formate + 3 oxidized [NADPH--hemoprotein reductase] + 4 H2O + 4 H(+) [RHEA:25286]
  lanosterol + reduced [NADPH--hemoprotein reductase] + O2 => 32-hydroxylanosterol + oxidized [NADPH--hemoprotein reductase] + H2O + H(+) [RHEA:75103]
  32-hydroxylanosterol + reduced [NADPH--hemoprotein reductase] + O2 => 32-oxolanosterol + oxidized [NADPH--hemoprotein reductase] + 2 H2O + H(+) [RHEA:75107]
  32-oxolanosterol + reduced [NADPH--hemoprotein reductase] + O2 => 4,4-dimethyl-5alpha-cholesta-8,14,24-trien-3beta-ol + formate + oxidized [NADPH--hemoprotein reductase] + H2O + 2 H(+) [RHEA:75111]
  eburicol + 3 reduced [NADPH--hemoprotein reductase] + 3 O2 => 14-demethyleburicol + formate + 3 oxidized [NADPH--hemoprotein reductase] + 4 H2O + 4 H(+) [RHEA:75439]
  eburicol + reduced [NADPH--hemoprotein reductase] + O2 => 32-hydroxyeburicol + oxidized [NADPH--hemoprotein reductase] + H2O + H(+) [RHEA:75427]
  32-hydroxyeburicol + reduced [NADPH--hemoprotein reductase] + O2 => 32-oxoeburicol + oxidized [NADPH--hemoprotein reductase] + 2 H2O + H(+) [RHEA:75431]
  32-oxoeburicol + reduced [NADPH--hemoprotein reductase] + O2 => 14-demethyleburicol + formate + oxidized [NADPH--hemoprotein reductase] + H2O + 2 H(+) [RHEA:75435]
  Cofactors: heme
  Location: Endoplasmic reticulum membrane; Single-pass membrane protein
  Evidence for the pathway: by similarity
Member: Sterol 14-alpha demethylase, gene cyp51c, UniProt B8NUK6, EC 1.14.14.154
  a 14alpha-methyl steroid + 3 reduced [NADPH--hemoprotein reductase] + 3 O2 => a Delta(14) steroid + formate + 3 oxidized [NADPH--hemoprotein reductase] + 4 H2O + 4 H(+) [RHEA:54028]
  a 14alpha-methyl steroid + reduced [NADPH--hemoprotein reductase] + O2 => a 14alpha-hydroxymethyl steroid + oxidized [NADPH--hemoprotein reductase] + H2O + H(+) [RHEA:68060]
  a 14alpha-hydroxymethyl steroid + reduced [NADPH--hemoprotein reductase] + O2 => a 14alpha-formyl steroid + oxidized [NADPH--hemoprotein reductase] + 2 H2O + H(+) [RHEA:68064]
  a 14alpha-formyl steroid + reduced [NADPH--hemoprotein reductase] + O2 => a Delta(14) steroid + formate + oxidized [NADPH--hemoprotein reductase] + H2O + 2 H(+) [RHEA:68068]
  lanosterol + 3 reduced [NADPH--hemoprotein reductase] + 3 O2 => 4,4-dimethyl-5alpha-cholesta-8,14,24-trien-3beta-ol + formate + 3 oxidized [NADPH--hemoprotein reductase] + 4 H2O + 4 H(+) [RHEA:25286]
  lanosterol + reduced [NADPH--hemoprotein reductase] + O2 => 32-hydroxylanosterol + oxidized [NADPH--hemoprotein reductase] + H2O + H(+) [RHEA:75103]
  32-hydroxylanosterol + reduced [NADPH--hemoprotein reductase] + O2 => 32-oxolanosterol + oxidized [NADPH--hemoprotein reductase] + 2 H2O + H(+) [RHEA:75107]
  32-oxolanosterol + reduced [NADPH--hemoprotein reductase] + O2 => 4,4-dimethyl-5alpha-cholesta-8,14,24-trien-3beta-ol + formate + oxidized [NADPH--hemoprotein reductase] + H2O + 2 H(+) [RHEA:75111]
  eburicol + 3 reduced [NADPH--hemoprotein reductase] + 3 O2 => 14-demethyleburicol + formate + 3 oxidized [NADPH--hemoprotein reductase] + 4 H2O + 4 H(+) [RHEA:75439]
  eburicol + reduced [NADPH--hemoprotein reductase] + O2 => 32-hydroxyeburicol + oxidized [NADPH--hemoprotein reductase] + H2O + H(+) [RHEA:75427]
  32-hydroxyeburicol + reduced [NADPH--hemoprotein reductase] + O2 => 32-oxoeburicol + oxidized [NADPH--hemoprotein reductase] + 2 H2O + H(+) [RHEA:75431]
  32-oxoeburicol + reduced [NADPH--hemoprotein reductase] + O2 => 14-demethyleburicol + formate + oxidized [NADPH--hemoprotein reductase] + H2O + 2 H(+) [RHEA:75435]
  Cofactors: heme
  Location: Endoplasmic reticulum membrane; Single-pass membrane protein
  Evidence for the pathway: by similarity
